Possible Homo sapiens genes, matched automatically to the figure's text: CGAS, TBK1, IRF3

Caption: Schematic diagram of the cGAS-STING signaling pathway
Paper: cGAS-STING pathway as a promising target for digestive diseases: insights from natural plant products. Dan Long, et al. Front Nutr. 2025;12(NA). PMC12226309, F1
Pathway figure: cGAS-STING pathway as a promising target for digestive diseases: insights from natural plant products
